# II2Xylbeta-Ml4Cer
KEGG compound C13921
Also called: GlcNAc-beta1->2Man-alpha1->3(Xyl-beta1-2)Man-beta1->4Glc-beta1->1'Cer

Properties
  Formula: C50H87N2O27R

Comment
  Same as: G03045

Cross-references
  PubChem: 854165
